Pathway figure: Models of TGFB superfamily signaling and Harmine-TGFB superfamily actions on human beta cell proliferation
Paper: Combined Inhibition of DYRK1A, SMAD and Trithorax Pathways Synergizes to Induce Robust Replication in Adult Human Beta Cells. Peng Wang, et al. Cell Metab. ;29(3):638-652.e5. PMC6402958, F7
Text mining of the figure suggests these Homo sapiens genes: GDF11, DYRK1A, SMAD2, SMAD3, SMAD6, SMAD4, SMAD7, CDC25A, FOXM1, CDK1, CDK2, KDM6A, MYC, E2F1, RBBP5, MEN1, E2F2

Caption: A. A simplified illustration of the synergistic mechanisms through which harmine and TGFβSF pathway inhibitors cooperate to enhance human beta cell proliferation. Harmine, acting on DYRK1A, primarily activates cyclins, cdks and related cell cycle activators. In parallel, TGFβSF pathway inhibitors relieve expression of cell cycle inhibitors, including CDKN1A encoding p21CIP, CDKN1C encoding p57KIP, and CDKN2B encoding p15INK4. As suggested in , harmine also has direct or indirect effects on TGFβSF-SMAD signaling, and it is likely that DYRK1A has effects on other targets in addition to NFaTs. B. In the canonical TGFβ paradigm, ligands such as TGFβ, activins, inhibins, myostatin, GDF11, and bone morphogenic proteins (BMPs) bind to multi-subunit receptors that phosphorylate, and thereby activate, so-called receptor SMADs (SMADs 2,3, and 1,5,8/9). These are then able to heteromerize with SMAD4, a common SMAD, and the SMAD4 heteromers translocate to the nucleus where, among other things, they are incorporated into the chromatin-modifying and DNA-methylating Trithorax Complex, and thereby influence expression of multiple gene families. Adapted from Brown and Schneyer ().
